Organism: Homo sapiens

Ligands in cell-cell communication lists:
- Citric acid: listed by MetaLinksDB; metabolite activation
- PKD1 (Polycystin-1): listed by NicheNet v1; predicted

Receptor: PKD2L1
Protein name: Polycystin-2-like protein 1